# DOK2-NCK1-PAK1-TEK complex

Organism: Homo sapiens
Source: CORUM
Cell line: HEK 293T cells
Purification: anti bait coimmunoprecipitation
Reference: PMID 11689432

Angiopoietin 1 (Ang1) stimulation of endothelial cells (ECs) causes the phosphotyrosine-dependent binding of Dok-R to Tek in vivo and the subsequent tyrosine phosphorylation of Dok-R and Nck. Tyrosine phosphorylation of Tek, Dok-R and Nck results in activation of the serine/threonine kinase Pak via a Dok-R-Nck interaction. This indicates that Tek activation by Ang1 can promote the formation and recruitment of a ternary Dok-R-Nck-Pak complex to the Tek receptor at the membrane, which is required for cell migration. Since the authors did not specify PAK, we used isoform PAK1.

Subunits (4):
- NCK1 (NCK adaptor protein 1): SH2/SH3 adapter protein NCK1
- PAK1 (p21 (RAC1) activated kinase 1): Serine/threonine-protein kinase PAK 1
- DOK2 (docking protein 2): Docking protein 2
- TEK (TEK receptor tyrosine kinase): Angiopoietin-1 receptor

Synonyms: TEK-DOK-R-NCK-PAK complex
Functions: regulation of cell migration; response to peptide hormone; regulation of angiogenesis; Tie signaling pathway; regulation of peptidyl-tyrosine phosphorylation
